# rhoL-rho

Organism: Escherichia coli K-12 MG1655
Source: RegulonDB 14.5
Location: 3966231-3967676, forward strand
Promoter sequences: the transcription start is the capital letter

Genes in order:
1. rhoL (b3782): rho operon leader peptide
2. rho (b3783): transcription termination factor Rho

Transcription units:
- rhoL, from promoter rhoLp, start -69 from rhoL, sequence gttcgggtgccccgtcgctaaaaactggacgcccggcgtgagtcatgctaacttagtgttGacttcgtattaaacatacct; ends at a mapped terminator. Weak evidence, PMID 2423505, 6219230.
- rhoL, rho, from promoter rhoLp, start -69 from rhoL, sequence gttcgggtgccccgtcgctaaaaactggacgcccggcgtgagtcatgctaacttagtgttGacttcgtattaaacatacct; ends at a mapped terminator. Strong evidence, PMID 2423505, 6219230.
